PCNX2 (Homo sapiens): relations recorded in Comparative Toxicogenomics Database
This database curates links between chemicals and genes. Its gene-to-gene pairs are inferred by rule, often only because both genes are linked to the same chemical, so the cited papers may not show a direct effect.

PCNX2 is affected by (-)-demecolcine [PMID 23649840]; 2,3,7,8-tetrachlorodibenzodioxine [PMID 29704546, 33387578]; CGP 52608 [PMID 28238834]; CH-223191 [PMID 29704546]; N(alpha)-methyl-L-tryptophan [PMID 31054353]; Vincristine [PMID 23649840]; aflatoxin B1 [PMID 27153756, 30157460]; benzo[a]pyrene [PMID 27901495, 30157460]; benzo[e]pyrene [PMID 30157460]; bisphenol A [PMID 31601247]; bisphenol F [PMID 31601247]; coumarin [PMID 35688186]; doxorubicin [PMID 29803840]; entinostat [PMID 27188386]; ethyl methanesulfonate [PMID 23649840]; folic acid [PMID 21867686]; formaldehyde [PMID 23649840]; fulvestrant [PMID 31601247]; hydroquinone O-beta-D-glucopyranoside [PMID 17103032]; methapyrilene [PMID 30157460]; methyl methanesulfonate [PMID 23649840]; methylmercury chloride [PMID 28001369]; valproic acid [PMID 19101580, 23179753, 25979313, 28001369, 29154799].
PCNX2 is in a complex with RORA.